A KEGG ortholog group

[Pathways]
Lipopolysaccharide biosynthesis (map00540)
Metabolic pathways (map01100)

[Functional classification]
KEGG Orthology (KO) > Brite Hierarchies > Protein families: metabolism > Lipopolysaccharide biosynthesis proteins
Lipopolysaccharide biosynthesis proteins > Core region

Name of this ortholog: UDP-glucose:(heptosyl)LPS alpha-1,3-glucosyltransferase
KEGG ortholog K02844
Symbol: waaG, rfaG
EC: 2.4.1.-

[Genes in model organisms]
Escherichia coli K-12 MG1655: waaG
Pseudomonas aeruginosa PAO1: waaG

[Cross-references]
COG: COG0438
CAZy: GT4

[References]
Parker CT et al. Identification and sequences of the lipopolysaccharide core biosynthetic genes rfaQ, rfaP, and rfaG of Escherichia coli K-12. J Bacteriol 174:930-4 (1992) PMID:1732225
